A KEGG ortholog group

Reactions catalysed:
Geranylgeranyl diphosphate <=> ent-Copalyl diphosphate (R02068)
ent-Copalyl diphosphate <=> ent-Kaurene + Diphosphate (R05092)

Pathways:
Diterpenoid biosynthesis (map00904)
Metabolic pathways (map01100)
Biosynthesis of secondary metabolites (map01110)

Name of this ortholog: ent-copalyl diphosphate/ent-kaurene/ent-beyerene synthase
KEGG ortholog K27636
Symbol: CPS-KS
EC: 5.5.1.13, 4.2.3.19, 4.2.3.229
